Organism: Homo sapiens
Source: iPTMnet

Substrates (phosphorylation sites) (1):
- MAPK7 (mitogen-activated protein kinase 7): S421 (PRO); S433 (PRO); S496 (PRO); S731 (PRO); T28 (PRO); T733 (PRO); PMID 12628002, 20832753

Enzyme: PR:000048327
